EC 3.4.24.78: gpr endopeptidase (BRENDA)
Reaction: Endopeptidase action with P4 Glu or Asp, P1 preferably Glu > Asp, P1' hydrophobic and P2' Ala
Class: Hydrolases > Acting on peptide bonds (peptidases) > Metalloendopeptidases
Synonyms: germinating-specific protease, GPS, germination proteinase, GPR, tepA, YmfB

Protein:
- Priestia megaterium, Priestia megaterium QN 8155, Bacillus subtilis, Clostridium perfringens, Bacillus anthracis, Bacillus cereus, Halalkalibacterium halodurans, Oceanobacillus iheyensis [Dignam 1980, Carrillo-Martinez 1994, Ponnuraj 2000, Shimamoto 2001, Setlow 2004]
- gpr (P22321); Priestia megaterium [Pei 2002]
- tepA (Q99171); Bacillus subtilis [Traag 2013]

Natural substrates and products:
- small acid-soluble protein + H2O -> ?; Bacillus subtilis, Priestia megaterium [Setlow 2004, Traag 2013]
- small acid-soluble protein alpha + H2O -> fragments of small acid-soluble protein alpha (1 cleavage site); Bacillus subtilis [Carrillo-Martinez 1994]
- small acid-soluble protein beta + H2O -> fragments of small acid-soluble protein beta (1 cleavage site); Bacillus subtilis [Carrillo-Martinez 1994]
- small acid-soluble protein gamma + H2O -> fragments of small acid-soluble protein gamma (2 or 3 cleavage sites); Bacillus subtilis [Carrillo-Martinez 1994]
- spore protein A + H2O -> fragments of spore protein A (specific sequence of cleavage site, R-Glu-(Phe,Ile)-Ala,Gly-Ser-Glu-R, gpr endopeptidase cleaves at the first glutamyl bond); Priestia megaterium, Priestia megaterium QN 8155 [Dignam 1980]
- spore protein B + H2O -> fragments of spore protein B (specific sequence of cleavage site, R-Glu-(Phe,Ile)-Ala,Gly-Ser-Glu-R, gpr endopeptidase cleaves at the first glutamyl bond); Priestia megaterium, Priestia megaterium QN 8155 [Dignam 1980]
- spore protein C + H2O -> fragments of spore protein C (specific sequence of cleavage site, R-Glu-(Phe,Ile)-Ala,Gly-Ser-Glu-R, gpr endopeptidase cleaves at the first glutamyl bond); Priestia megaterium, Priestia megaterium QN 8155 [Dignam 1980]

Substrates and products:
- GPR zymogen + H2O -> ?; Bacillus subtilis, Priestia megaterium [Setlow 2004]
- N-acetyl-Phe-Glu-Ile-Ala-Ser-Glu-Phe-Gly-Val-Asn-Leu-Gly-Pro-Asp-Ala-Thr-Ala-Arg + H2O -> N-acetyl-Phe-Glu + Ile-Ala-Ser-Glu-Phe-Gly-Val-Asn-Leu-Gly-Pro-Asp-Ala-Thr-Ala-Arg; Priestia megaterium [Dignam 1980]
- N-acetyl-Thr-Glu-Phe-Ala + H2O -> N-acetyl-Thr-Glu + Phe-Ala; Priestia megaterium [Dignam 1980]
- N-acetyl-Thr-Glu-Phe-Ala-Ser-Glu-Phe + H2O -> N-acetyl-Thr-Glu + Phe-Ala-Ser-Glu-Phe; Priestia megaterium [Dignam 1980]
- purified small acid-soluble protein + H2O -> ?; Priestia megaterium [Setlow 2004]
- small acid-soluble protein alpha + H2O -> fragments of small acid-soluble protein alpha; Bacillus subtilis [Carrillo-Martinez 1994]
- small acid-soluble protein beta + H2O -> fragments of small acid-soluble protein beta; Bacillus subtilis [Carrillo-Martinez 1994]
- small acid-soluble protein gamma + H2O -> fragments of small acid-soluble protein gamma; Bacillus subtilis [Carrillo-Martinez 1994]
- small tetra-to heptapeptides containing a cleavage site + H2O -> ?; Priestia megaterium [Setlow 2004]

Metals and ions:
- gpr is likely to be regulated by metal ions; Priestia megaterium [Pei 2002]

Inhibitors (-):
- not inhibited by E-64, pepstatin, bestatin, EDTA, antipain, APMSF, leupeptin, aprotinin and SSI; Clostridium perfringens [Shimamoto 2001]
- not inhibited by EDTA, 1,10-phenanthroline, DFP, N-ethylmaleimide, iodoacetamide or by inhibitors of aspartic proteases; Bacillus subtilis, Priestia megaterium [Setlow 2004]
- HgCl2 (1 mM, 73% inhibition, addition of 10 mM dithiothreitol restores activity to 100%); Clostridium perfringens [Shimamoto 2001]
- p-chloromercuribenzenesulfonate (1 mM, 39% inhibition, addition of 10 mM dithiothreitol restores activity to 100%); Clostridium perfringens [Shimamoto 2001]
- PMSF (1 mM, 68% inhibition after 1 h); Clostridium perfringens [Shimamoto 2001]

KM:
- 0.0014 mM for spore protein A (spore protein A, Km lower than 0.014 mM); Priestia megaterium [Dignam 1980]
- 0.008 mM for spore protein B (Km lower than 0.008 mM); Priestia megaterium [Dignam 1980]
- 0.014 mM for purified small acid-soluble protein; Priestia megaterium [Setlow 2004]
- 0.4 mM for N-acetyl-Phe-Glu-Ile-Ala-Ser-Glu-Phe-Gly-Val-Asn-Leu-Gly-Pro-Asp-Ala-Thr-Ala-Arg (pH 7.4, 37°C); Priestia megaterium [Dignam 1980]
- 20 mM for N-acetyl-Thr-Glu-Phe-Ala-Ser-Glu-Phe (pH 7.4, 37°C); Priestia megaterium [Dignam 1980]
- 20 mM for small tetra-to heptapeptides containing a cleavage site; Priestia megaterium [Setlow 2004]

Specific activity:
- 139363 units, 1 unit is defined as a decrease in the OD600 of 0.1 per min; Clostridium perfringens [Shimamoto 2001]

Function:
- malfunction (spores from a ymfB/gpr double mutant are more delayed in spore outgrowth and more impaired in small acid-soluble protein degradation than were spores from a gpr single mutant); Bacillus subtilis [Traag 2013]
- physiological function (YmfB is an orphan ClpP protease involved in spore outgrowth that is dedicated to the degradation of a specialized family of small protein substrates. The function of YmfB is masked by the germination protease Gpr); Bacillus subtilis [Traag 2013]

Source tissue:
- seed coat (coat of dormant spores); Clostridium perfringens [Shimamoto 2001]
- spore; Priestia megaterium, Bacillus subtilis, Clostridium perfringens [Dignam 1980, Carrillo-Martinez 1994, Ponnuraj 2000, Shimamoto 2001, Setlow 2004, Traag 2013]

Post-translational modification:
- proteolytic modification (gpr is synthesized in the developing spore as precursor which is termed P46, this precursor is processed, probably autocatalytically, to an active enzyme called P41 about 2 h later in sporulation); Bacillus subtilis [Carrillo-Martinez 1994]

Variants:
- gpr-negative mutants do not rapidly proceed to vegetative growth following spore germination, as transcription is inhibited by the undegraded small acid-soluble protein; Priestia megaterium [Setlow 2004]

Subunits:
- x * 51442 + x * 55458 + x * 55585, deduced from nucleotide sequence; Clostridium perfringens [Shimamoto 2001]
- x * 52000 + x * 57000 + x * 60000, processed forms of preproteins, SDS-PAGE; Clostridium perfringens [Shimamoto 2001]
- homotetramer (4 * 40000); Priestia megaterium [Setlow 2004]

Molecular weight:
- 40000 Da (4 * 40000); Priestia megaterium [Setlow 2004]
- 51442 Da (x * 51442 + x * 55458 + x * 55585, deduced from nucleotide sequence); Clostridium perfringens [Shimamoto 2001]
- 52000 Da (x * 52000 + x * 57000 + x * 60000, processed forms of preproteins, SDS-PAGE); Clostridium perfringens [Shimamoto 2001]
- 55458 Da (x * 51442 + x * 55458 + x * 55585, deduced from nucleotide sequence); Clostridium perfringens [Shimamoto 2001]
- 55585 Da (x * 51442 + x * 55458 + x * 55585, deduced from nucleotide sequence); Clostridium perfringens [Shimamoto 2001]
- 57000 Da (x * 52000 + x * 57000 + x * 60000, processed forms of preproteins, SDS-PAGE); Clostridium perfringens [Shimamoto 2001]
- 60000 Da (x * 52000 + x * 57000 + x * 60000, processed forms of preproteins, SDS-PAGE); Clostridium perfringens [Shimamoto 2001]

pH optimum:
- 7.5; Priestia megaterium [Setlow 2004]

pH range:
- 5.8-8.5; Clostridium perfringens [Shimamoto 2001]

pH stability:
- 7 (at least 2 month at 4°C in the presence of 0.1% CHAPS, no loss of activity); Clostridium perfringens [Shimamoto 2001]

Thermal stability:
- 4 °C (72 h, 80% loss of activity in the absence of CHAPS); Clostridium perfringens [Shimamoto 2001]
- 55 °C (40 min at pH 7.0, no loss of activity in the presence of 0.1% CHAPS); Clostridium perfringens [Shimamoto 2001]

Crystal structure:
- at 3 A resolution; Priestia megaterium [Setlow 2004]
- truncated enzyme termed P30, hanging-drop vapor-diffusion, mixing 0.002 ml of protein and 0.002 ml of reservoir solution containing 32% polyethylene glycol 4000, 100 mM Tris-HCl, pH 8.3 at room temperature, crystals of P30 appear within 4 d, crystals diffract to about 3.3 A; Priestia megaterium [Ponnuraj 2000]

Cloning:
- expression in Escherichia coli; Priestia megaterium [Setlow 2004]
- expression of P41 in Escherichia coli; Bacillus subtilis [Carrillo-Martinez 1994]

Purification:
- Superose 12, hydroxyapatite, DEAE-5PW; Clostridium perfringens [Shimamoto 2001]
- to homogeneity; Priestia megaterium [Setlow 2004]

Application:
- synthesis (the enzyme is synthesized only during sporulation within the developing spore, and as a zymogen, ca. 2 h after its synthesis the zymogen autoprocesses to the active enzyme by intramolecular removal of 15 N-terminal residues); Priestia megaterium [Setlow 2004]
- synthesis (the enzyme is synthesized only during sporulation within the developing spore, and as a zymogen, ca. 2 h after its synthesis the zymogen autoprocesses to the active enzyme by intramolecular removal of 16 N-terminal residues); Bacillus subtilis [Setlow 2004]

Names used:
- germination proteinase; Bacillus subtilis, Priestia megaterium, Bacillus cereus, Halalkalibacterium halodurans, Bacillus anthracis, Oceanobacillus iheyensis [Setlow 2004]
- GPR; Bacillus subtilis, Priestia megaterium, Bacillus cereus, Halalkalibacterium halodurans, Bacillus anthracis, Oceanobacillus iheyensis [Setlow 2004, Traag 2013]
- tepA (formerly); Bacillus subtilis [Traag 2013]
- YmfB; Bacillus subtilis [Traag 2013]

References:
[Dignam 1980] Dignam, S.S.; Setlow, P. Bacillus megaterium spore protease. Action of the enzyme on peptides containing the amino acid sequence cleaved by the enzyme in vivo (1980), J. Biol. Chem., 255, 8408-8412.
[Carrillo-Martinez 1994] Carrillo-Martinez, Y.; Setlow, P. Properties of Bacillus subtilis small, acid-soluble spore proteins with changes in the sequence recognized by their specific protease (1994), J. Bacteriol., 176, 5357-5363.
[Ponnuraj 2000] Ponnuraj, K.; Kelly, S.; Nessi, C.; Setlow, P.; Jedrzejas, M.J. Crystallization and preliminary diffraction studies of a truncated form of a novel protease from spores of Bacillus megaterium (2000), Acta Crystallogr. Sect. D, 56, 70-72.
[Shimamoto 2001] Shimamoto, S.; Moriyama, R.; Sugimoto, K.; Miyata, S.; Makino, S. Partial characterization of an enzyme fraction with protease activity which converts the spore peptidoglycan hydrolase (SleC) precursor to an active enzyme during germination of Clostridium perfringens S40 spores and analysis of a gene cluster involved in the activity (2001), J. Bacteriol., 183, 3742-3751.
[Pei 2002] Pei, J.; Grishin, N.V. Breaking the singleton of germination protease (2002), Protein Sci., 11, 691-697.
[Setlow 2004] Setlow, P. Endopeptidase GPR (2004), Handbook Of Proteolytic Enzymes(Barrett,A. J. ,Rawlings,N. D. ,Woessner,J. F. ,Eds. )Academic Press, 1, 983-984.
[Traag 2013] Traag, B.; Pugliese, A.; Setlow, B.; Setlow, P.; Losick, R. A conserved ClpP-like protease involved in spore outgrowth in Bacillus subtilis (2013), Mol. Microbiol., 90, 160-166.